Mnm5Se2U-containing-tRNAs (cpd27525) in ModelSEED biochemistry

formula C11H16N3O11P2R2Se, charge -1; SMILES *OP(=O)([O-])OC[C@H]1O[C@@H](n2cc(C[NH2+]C)c(=O)[nH]c2=[Se])[C@H](O)[C@@H]1OP(=O)([O-])O*

Synonyms: a 5-methylaminomethyl-2-selenouridine34 in tRNA; tRNA containing 5-methylaminomethyl-2-selenouridine34

MetaCyc Mnm5Se2U-containing-tRNAs

Formed in:
- Selenophosphate + tRNA-Containing-5MeAminoMe-2-ThioU <=> Mnm5Se2U-containing-tRNAs + UNKNOWN (rxn26010)
- H+ + Selenophosphate + tRNA-Containing-5MeAminoMe-2-ThioU <=> phosphorothiolate + Mnm5Se2U-containing-tRNAs (rxn45095)
- H2O + H+ + Geranyldiphosphate + Selenophosphate + tRNA-Containing-5MeAminoMe-2-ThioU <=> Phosphate + PPi + Mnm5Se2U-containing-tRNAs + (2E)-thiogeraniol (rxn58752)
- H2O + a 5-methylaminomethyl-2-(Se-phospho)selenouridine34 in tRNA <=> Phosphate + Mnm5Se2U-containing-tRNAs (rxn59015)